Fads3, fatty acid desaturase 3 (Rattus norvegicus)
==================================================

Lipid-related gene in the LIPID MAPS Proteome Database (LMP013000). Gene ID 286922. UniProt R4HD46.

Alternate names: fatty acid desaturase 3; putative fatty acid desaturase;
Map Location: 1q43
Similarity: Contains 1 cytochrome b5 heme-binding domain
GO function: heme binding (IEA); iron ion binding (IEA); oxidoreductase activity, acting on paired donors, with oxidation of a pair of donors resulting in the reduction of molecular oxygen to two molecules of water (IEA)
GO process: fatty acid biosynthetic process (IEA)
Domains: Cytochrome b5-like heme/steroid binding domain; Fatty acid desaturase, type 1; Fatty acid/sphingolipid desaturase